A KEGG ortholog group

[Functional classification]
* KEGG Orthology (KO) > Brite Hierarchies > Protein families: signaling and cellular processes > Cytokines and neuropeptides
* Cytokines and neuropeptides > Neuropeptides > Neuropeptides (GPCR binding)

This ortholog is secretogranin-3.
KEGG ortholog K25733
Symbol: SCG3

[Genes in model organisms]
* Homo sapiens (human): SCG3
* Mus musculus (house mouse): Scg3
* Rattus norvegicus (rat): Scg3
* Danio rerio (zebrafish): scg3

[References]
* Rong YP et al. Cloning and characterization of a novel human secretory protein: secretogranin III. Sheng Wu Hua Xue Yu Sheng Wu Wu Li Xue Bao (Shanghai) 34:411-7 (2002) PMID:12098761
* Tang F et al. Secretogranin III promotes angiogenesis through MEK/ERK signaling pathway. Biochem Biophys Res Commun 495:781-786 (2018) PMID:29154827
